Organism: Mus musculus
Source: PhosphoSitePlus regulatory sites

Modified sites with a known effect (1):
- S381 phosphorylation: EPSTPQLsLMDIKCE | function: molecular association, regulation; intracellular localization | protein binding: TNIP1 (induced) | note: recruitment into TNF-RSC | PMID 29203883

Protein: Tnfaip3 (tumor necrosis factor, alpha-induced protein 3)
Protein type: Apoptosis; DEUBIQUITINASE; EC 3.4.19.12; Protease; UBIQUITIN LIGASE; Ubiquitin conjugating system; Ubiquitin ligase
UniProt: Q60769
